Mulberry leaf extract reduces abdominal fat deposition via adenosine-activated protein kinase/sterol regulatory element binding protein-1c/acetyl-CoA carboxylase signaling pathway in female Arbor Acre broilers
Mulberry leaf extract reduces abdominal fat deposition via adenosine-activated protein kinase/sterol regulatory element binding protein-1c/acetyl-CoA carboxylase signaling pathway in female Arbor Acre broilers. Lin Qin, et al. Poult Sci. 2023 Jun;102(6):102638. PMC10240374, F1

MLE affects abdominal fat deposition by regulating AMPK pathway. Abbreviations: ACC, acetyl-CoA carboxylase; AMPK, AMPK-activated protein kinase; FAS, fatty acid synthetase; SREBP-1c, sterol regulatory element binding protein-1c.
